A pathway in Caenorhabditis elegans.


Also drawn, without a connecting line: Group object (ugt-2, ugt-8, ugt-6, ugt-5, ugt-10, ugt-1, ugt-7, ugt-4, ugt-9, ugt-3); Group object (ugt-21, ugt-27, ugt-24, ugt-26, ugt-28, ugt-25, ugt-22, ugt-29, ugt-30, ugt-23); Group object (ugt-42, ugt-47, ugt-49, ugt-48, ugt-46, ugt-45, ugt-44, ugt-41, ugt-43, ugt-50); Group object (ugt-19, ugt-15, ugt-18, ugt-17, ugt-14, ugt-16, ugt-20, ugt-12, ugt-11, ugt-13); Group object (ugt-39, ugt-33, ugt-38, ugt-35, ugt-40, ugt-36, ugt-31, ugt-37, ugt-32, ugt-34); Group object (ugt-61, ugt-64, ugt-65, ugt-62, ugt-63); Group object (ugt-58, ugt-55, ugt-54, ugt-53, ugt-60, ugt-52, ugt-59, ugt-51, ugt-57, ugt-56); ugtp-1

Members (66): ugt-19, ugt-21, ugt-42, ugt-47, ugt-49, ugt-15, ugt-39, ugt-2, ugt-18, ugt-33, ugt-8, ugt-58, ugt-48, ugt-27, ugt-17, ugt-24, ugt-6, ugt-5, ugt-10, ugt-1, ugt-26, ugt-61, ugt-7, ugt-38, ugt-64, ugt-28, ugt-35, ugt-25, ugt-40, ugt-36, ugt-22, ugt-46, ugt-55, ugtp-1, ugt-31, ugt-29, ugt-54, ugt-45, ugt-14, ugt-53, ugt-37, ugt-44, ugt-32, ugt-60, ugt-4, ugt-65, ugt-9, ugt-16, ugt-62, ugt-30, ugt-41, ugt-52, ugt-59, ugt-3, ugt-43, ugt-51, ugt-20, ugt-12, ugt-57, ugt-23, ugt-34, ugt-50, ugt-56, ugt-11, ugt-63, ugt-13

Pathway name: Metapathway UDP-glucuronosyltransferases
Caenorhabditis elegans pathway, WikiPathways WP1431
Classified as: classic metabolic pathway

References:
- Hartman JH et al. (2021) Xenobiotic metabolism and transport in Caenorhabditis elegans. J Toxicol Environ Health B Crit Rev. PMID 33616007